Type: synthetic organic

Targets:
TRPA1 [Trpa1] (activator, agonist; pEC50 4.2; mouse; covalent; PMID 15046718)
TRPV3 [Trpv3] (activator, agonist; mouse; PMID 16829128)

Ligand: cinnamaldehyde